# 3-phenyl-2-oxopropanoate:3-phenyl-2-oxopropanoate ligase (polyporic acid-forming)
KEGG reaction R13509

Equation:
2 ATP + 2 Phenylpyruvate <=> 2 AMP + 2 Diphosphate + Polyporic acid

Compounds:
  ATP (C00002, C10H16N5O13P3)
  Diphosphate (C00013, H4P2O7)
  AMP (C00020, C10H14N5O7P)
  Phenylpyruvate (C00166, C9H8O3)
  Polyporic acid (C23049, C18H12O4)

Pathways:
  Phenylalanine metabolism (map00360)

Enzymes:
  polyporic acid synthase (EC 6.4.1.11)

Orthologs:
  polyporic acid synthase (corA, hapA1_2, K28353)

Comment:
  two-step reaction (see R13510+R13511)
